MNXR115844: dimethylglycine dehydrogenase

Reaction: a tetrahydrofolate (MNXM13027) + N,N-dimethylglycine (MNXM464) + an oxidized electron-transfer flavoprotein (MNXM53428) = a 5,10-methylenetetrahydrofolate (MNXM162297) + a reduced electron-transfer flavoprotein (MNXM2229) + sarcosine (MNXM300)
Not balanced or not checked.
Compounds:
- a tetrahydrofolate (MNXM13027; metacycM:THF-GLU-N), C19H21N7O5*, charge -1, SMILES [*]C(=O)CC[C@H](NC(=O)C1=CC=C(NC[C@H]2CNC3=C(N2)C(=O)NC(N)=N3)C=C1)C(=O)[O-]
- N,N-dimethylglycine (MNXM464; chebi:58251), C4H9NO2, charge 0, SMILES C[NH+](C)CC(=O)[O-]
- an oxidized electron-transfer flavoprotein (MNXM53428; metacycM:ETF-Oxidized), C13H10N4O2*, charge -1, SMILES [*]CN1C2=CC(C)=C(C)C=C2N=C2C(=O)[N-]C(=O)N=C21
- a 5,10-methylenetetrahydrofolate (MNXM162297; metacycM:METHYLENE-THF-GLU-N), C20H21N7O5*, charge -1, SMILES [*]C(=O)CC[C@H](NC(=O)C1=CC=C(N2C[C@H]3CNC4=C(C(=O)NC(N)=N4)N3C2)C=C1)C(=O)[O-]
- a reduced electron-transfer flavoprotein (MNXM2229; metacycM:ETF-Reduced), C13H13N4O2*, charge 0, SMILES [*]CN1C2=C(C=C(C)C(C)=C2)NC2=C1NC(=O)NC2=O
- sarcosine (MNXM300; chebi:57433), C3H7NO2, charge 0, SMILES C[NH2+]CC(=O)[O-]
EC numbers: 1.5.8.4 (dimethylglycine dehydrogenase)

The same reaction in each source database:
- MetaCyc DIMETHYLGLYCINE-DEHYDROGENASE-RXN: N,N-dimethylglycine + a tetrahydrofolate + an oxidized electron-transfer flavoprotein + H+ => sarcosine + a 5,10-methylenetetrahydrofolate + a reduced electron-transfer flavoprotein
